Schematic representation of alternative mechanisms of CRPC
A bypass mechanism of abiraterone‐resistant prostate cancer: Accumulating CYP17A1 substrates activate androgen receptor signaling. Jan M. Moll, et al. Prostate. 2019 Jun 15;79(9):937-948. PMC6593470, F5

Schematic representation of alternative mechanisms of CRPC. Simplified overview of the classical androgen synthesis pathway. Thick arrows indicate the preferred steps in human androgen biosynthesis and subsequent AR activation as reported in the literature. Abiraterone and TAK700 effectively inhibit steroid synthesis, but cannot prevent direct binding of the steroid precursors Preg or Prog to the AR (dotted line). Direct AR‐antagonism by enzalutamide will still block activation by either DHT or Prog. AR, androgen receptor; CRPC, castration‐resistant prostate cancer; CYP17A1, cytochrome P450, family 17, subfamily A, polypeptide 1; DHT, dihydrotestosterone; Preg, pregnenolone; Prog, progesterone

Candidate Homo sapiens genes, from OCR of the figure and alias matching: HSD3B1, CYP17A1
